kaempferol 7-O-beta-D-glucoside + malonyl-CoA = kaempferol 7-O-(6-O-malonyl-beta-D-glucoside) + CoA
Rhea reaction RHEA:67344

Participants:
- kaempferol 7-O-beta-D-glucoside [kaempferol 7-O-β-D-glucoside(1−)]: CHEBI:169944; formula C21H19O11, charge -1; SMILES O=c1c(O)c(-c2ccc(O)cc2)oc2cc(O[C@@H]3O[C@H](CO)[C@@H](O)[C@H](O)[C@H]3O)cc([O-])c12
- malonyl-CoA [malonyl-CoA(5−)]: CHEBI:57384; formula C24H33N7O19P3S, charge -5; SMILES CC(C)(COP(=O)([O-])OP(=O)([O-])OC[C@H]1O[C@@H](n2cnc3c(N)ncnc32)[C@H](O)[C@@H]1OP(=O)([O-])[O-])[C@@H](O)C(=O)NCCC(=O)NCCSC(=O)CC(=O)[O-]
- kaempferol 7-O-(6-O-malonyl-beta-D-glucoside) [kaempferol 7-O-(6-O-malonyl-β-D-glucoside)(2−)]: CHEBI:169945; formula C24H20O14, charge -2; SMILES O=C([O-])CC(=O)OC[C@H]1O[C@@H](Oc2cc([O-])c3c(=O)c(O)c(-c4ccc(O)cc4)oc3c2)[C@H](O)[C@@H](O)[C@@H]1O
- CoA [coenzyme A(4−)]: CHEBI:57287; formula C21H32N7O16P3S, charge -4; SMILES CC(C)(COP(=O)([O-])OP(=O)([O-])OC[C@H]1O[C@@H](n2cnc3c(N)ncnc32)[C@H](O)[C@@H]1OP(=O)([O-])[O-])[C@@H](O)C(=O)NCCC(=O)NCCS
Reaction SMILES (left to right): O=C1C(O)=C(C2=CC=C(O)C=C2)O/C2=C\C(O[C@@H]3O[C@H](CO)[C@@H](O)[C@H](O)[C@H]3O)=C/C([O-])=C\12.CC(C)(COP(=O)([O-])OP(=O)([O-])OC[C@H]1O[C@@H](N2C=NC3=C2N=CN=C3N)[C@H](O)[C@@H]1OP(=O)([O-])[O-])[C@@H](O)C(=O)NCCC(=O)NCCSC(=O)CC(=O)[O-]>>O=C([O-])CC(=O)OC[C@H]1O[C@@H](OC2=C/C([O-])=C3/C(=O)C(O)=C(C4=CC=C(O)C=C4)O/C3=C\2)[C@H](O)[C@@H](O)[C@@H]1O.CC(C)(COP(=O)([O-])OP(=O)([O-])OC[C@H]1O[C@@H](N2C=NC3=C2N=CN=C3N)[C@H](O)[C@@H]1OP(=O)([O-])[O-])[C@@H](O)C(=O)NCCC(=O)NCCS
Status: approved, chemically balanced.
Specific form of: a flavonol 7-O-beta-D-glucoside + malonyl-CoA = a flavonol 7-O-(6-O-malonyl-beta-D-glucoside) + CoA (RHEA:58796)

Enzymes curated in Swiss-Prot (1 proteins, 1 organisms):
- Bemisia tabaci (Sweetpotato whitefly) (Aleurodes tabaci): MAT1, Phenolic glucoside malonyltransferase 1 (P0DUQ3; physiological direction left-to-right; experimental; PMID:33770502)

Literature: PMID:33770502, PMID:15860007
